SNAP25 (Homo sapiens): relations recorded in PANTHER
Pathway Commons derived these pairs by rule from the database's reactions. Any PMIDs belong to those reactions, and may not test the pair.

SNAP25 catalyses a step that follows the step catalysed by SLC18A1; SLC18A2.
SNAP25 catalyses a step that precedes the step catalysed by ACHE [PMID 1748670, 11053835, 12519779, 16990140, 17478680, 17891149 and 1 more]; BCHE [PMID 1748670, 11053835, 12519779, 16990140, 17478680, 17891149 and 1 more]; SLC6A4 [PMID 7681602, 12519779, 17478680, 17506858, 17726476, 17891149].